Curated lipid reactions of one Homo sapiens enzyme (SwissLipids):

- ATP + (E)-hexadec-2-enoate + CoA => AMP + (2E)-hexadecenoyl-CoA + diphosphate [RHEA:36140]

Name of this entry: ACSL3 (Fatty acid CoA ligase Acsl3, O95573), Homo sapiens.